EC 3.4.14.5: dipeptidyl-peptidase IV (BRENDA) (part 27 of 33)
Reaction: release of an N-terminal dipeptide, Xaa-Yaa-/-Zaa-, from a polypeptide, preferentially when Yaa is Pro, provided Zaa is neither Pro nor hydroxyproline
IC50 in Rattus norvegicus: 0.0000036 mM for (3S)-N-[(2S,3S,11bS)-2-amino-9,10-dimethoxy-1,3,4,6,7,11b-hexahydro-2H-pyrido[2,1-a]isoquinolin-3-yl]-4-fluoro-3-methylbutanamide [Luft 2010]; 0.0000037 mM for 1-[(2S,3S,11bS)-2-amino-9,10-dimethoxy-1,3,4,6,7,11b-hexahydro-2H-pyrido[2,1-a]isoquinolin-3-yl]-5-methylpiperidin-2-one [Luft 2010]; 0.0000068 mM for carmegliptin [Luft 2010]; 0.0000093 mM for N-[(2S,3S,11bS)-2-amino-9,10-dimethoxy-1,3,4,6,7,11b-hexahydro-2H-pyrido[2,1-a]isoquinolin-3-yl]-3-methylbutanamide [Luft 2010]; 0.000013 mM for N-[(2S,3S,11bS)-2-amino-9,10-dimethoxy-1,3,4,6,7,11b-hexahydro-2H-pyrido[2,1-a]isoquinolin-3-yl]-3-methylbutanamide [Luft 2010]; 0.000013 mM for N-[(2S,3S,11bS)-2-amino-9,10-dimethoxy-1,3,4,6,7,11b-hexahydro-2H-pyrido[2,1-a]isoquinolin-3-yl]-3-methylpentanamide [Luft 2010]; 0.000019 mM for 1-[(2S,3S,11bS)-2-amino-9,10-dimethoxy-1,3,4,6,7,11b-hexahydro-2H-pyrido[2,1-a]isoquinolin-3-yl]-4-methylpiperidin-2-one [Luft 2010]; 0.000022 mM for 1-[(2S,3S,11bS)-2-amino-9,10-dimethoxy-1,3,4,6,7,11b-hexahydro-2H-pyrido[2,1-a]isoquinolin-3-yl]piperidin-2-one [Luft 2010]; 0.000142 mM for (2S,3S,11bS)-3-(1,1-dioxido-1,2-thiazinan-2-yl)-9,10-dimethoxy-1,3,4,6,7,11b-hexahydro-2H-pyrido[2,1-a]isoquinolin-2-amine [Luft 2010]; 0.000142 mM for 3-[(2S,3S,11bS)-2-amino-9,10-dimethoxy-1,3,4,6,7,11b-hexahydro-2H-pyrido[2,1-a]isoquinolin-3-yl]-1,3-oxazinan-2-one [Luft 2010]; 0.00043 mM for 1-[(2S,3S,11bS)-2-amino-9,10-dimethoxy-1,3,4,6,7,11b-hexahydro-2H-pyrido[2,1-a]isoquinolin-3-yl]azepan-2-one [Luft 2010]; 0.00051 mM for N-[(2S,3S,11bS)-2-amino-9,10-dimethoxy-1,3,4,6,7,11b-hexahydro-2H-pyrido[2,1-a]isoquinolin-3-yl]butanamide [Luft 2010]; 0.00115 mM for ethyl [(2S,3S,11bS)-2-amino-9,10-dimethoxy-1,3,4,6,7,11b-hexahydro-2H-pyrido[2,1-a]isoquinolin-3-yl]carbamate [Luft 2010]; 0.00133 mM for N-[(2S,3S,11bS)-2-amino-9,10-dimethoxy-1,3,4,6,7,11b-hexahydro-2H-pyrido[2,1-a]isoquinolin-3-yl]propane-1-sulfonamide [Luft 2010]; 0.0022 mM for N-[(2S,3S,11bS)-2-amino-9,10-dimethoxy-1,3,4,6,7,11b-hexahydro-2H-pyrido[2,1-a]isoquinolin-3-yl]pentanamide [Luft 2010]; 0.0078 mM for 1-[(2S,3S,11bS)-2-amino-9,10-dimethoxy-1,3,4,6,7,11b-hexahydro-2H-pyrido[2,1-a]isoquinolin-3-yl]piperidin-2-one [Luft 2010]; 0.01 mM for N-[(2S,3S,11bS)-2-amino-9,10-dimethoxy-1,3,4,6,7,11b-hexahydro-2H-pyrido[2,1-a]isoquinolin-3-yl]-2-methylbutanamide [Luft 2010]; 1.2 mM for TLCK (pH 8.0, 37°C) [Gomez 2013]
KM in Rattus norvegicus: 0.025 mM for Tyr-Pro-Phe-Val-Glu-Pro-Ile [Kikuchi 1988]; 0.05 mM for Arg-Pro-Lys-Pro [Kikuchi 1988]; 0.05 mM for Tyr-Pro-Phe-Val-Glu-Pro-Ile [Kikuchi 1988]; 0.05 mM for Tyr-Pro-Phe-Pro-Gly [Kikuchi 1988]; 0.05 mM for Tyr-Pro-Phe [Kikuchi 1988]; 0.05 mM for Tyr-Pro-Phe-Pro [Kikuchi 1988]; 0.09 mM for Lys-Pro-Gln-Gln-Phe-Phe-Gly-Leu-Met-NH2 [Kikuchi 1988]; 0.15 mM for Arg-Pro-Lys-Pro-Gln-Gln-Phe [Kikuchi 1988]; 0.18 mM for Arg-Pro-Lys-Pro-Gln-Gln-Phe-Phe-Gly [Kikuchi 1988]; 0.3 mM for Arg-Pro-Lys-Pro-Gln-Gln-Phe-Phe-Gly-Leu-Met-NH2 [Kikuchi 1988]; 0.12 mM for L-Leu-L-Pro-Gly-Gly [Bella 1982]; 0.17 mM for L-Ala-L-Pro-Gly [Bella 1982]; 0.2 mM for L-Lys-L-Ala-2-naphthylamide [Bella 1982]; 0.24 mM for L-Leu-L-Ala-2-naphthylamide [Bella 1982]; 0.26 mM for Gly-L-Pro-2-naphthylamide [Bella 1982]; 0.28 mM for Gly-L-Pro-Gly-Gly [Bella 1982]; 0.29 mM for Hly-Pro-2-naphthylamide [Bella 1982]; 0.31 mM for Gly-L-Pro-L-Ala [Bella 1982]; 0.35 mM for L-Leu-L-Leu-L-Leu [Bella 1982]; 0.36 mM for L-Phe-L-Pro-2-naphthylamide [Bella 1982]; 1.25 mM for L-Leu-L-Leu-Gly [Bella 1982]; 2.5 mM for L-Ala-L-Ala-L-Ala [Bella 1982]; 5 mM for Gly-L-Ala-2-naphthylamide [Bella 1982]; 7.5 mM for L-Ala-L-Ala-2-naphthylamide [Bella 1982]; 0.076 mM for Gly-Pro-7-amido-4-methylcoumarin [Kyouden 1992]; 0.0387 mM for hemorphin-7 (pH 8.0, 37°C, microsomes) [Cohen 2004]; 0.38 mM for Gly-Pro-4-nitroanilide (pH 8.0, 37°C, microsomes) [Cohen 2004]; 6.4 mM for hemorphin-5 (pH 8.0, 37°C, microsomes) [Cohen 2004]; 13.5 mM for hemorphin-4 (pH 8.0, 37°C, microsomes) [Cohen 2004]; processing kinetics of wild-type and mutants [Dobers 2000]; 0.076 mM for Gly-L-Pro-4-nitroanilide (pH 8.0, 37°C) [Gomez 2013]
kcat in Rattus norvegicus: 50.3 s-1 for Arg-Pro-Lys-Pro-Gln-Gln-Phe-Phe-Gly-Leu-Met-NH2 [Kikuchi 1988]; 60.3 s-1 for Arg-Pro-Lys-Pro-Gln-Gln-Phe-Phe-Gly [Kikuchi 1988]; 62.3 s-1 for Arg-Pro-Lys-Pro-Gln-Gln-Phe-Gly [Kikuchi 1988]; 66.1 s-1 for Arg-Pro-Lys-Pro [Kikuchi 1988]; 71.4 s-1 for Tyr-Pro-Phe-Val-Glu-Pro-Ile [Kikuchi 1988]; 87.5 s-1 for Tyr-Pro-Phe [Kikuchi 1988]; 88.3 s-1 for Lys-Pro-Gln-Gln-Phe-Phe-Gly-Leu-Met-NH2 [Kikuchi 1988]; 90.8 s-1 for Tyr-Pro-Phe-Pro [Kikuchi 1988]; 102 s-1 for Tyr-Pro-Phe-Pro-Gly [Kikuchi 1988]; 103 s-1 for Tyr-Pro-Phe-Val-Glu-Pro-Ileu [Kikuchi 1988]; 1.5 s-1 for L-Leu-L-Leu-Gly [Bella 1982]; 2.7 s-1 for L-Leu-L-Leu-L-Leu [Bella 1982]; 5.6 s-1 for Gly-L-Ala-2-naphthylamide [Bella 1982]; 6.3 s-1 for L-Lys-L-Ala-2-naphthylamide [Bella 1982]; 11.2 s-1 for L-Leu-L-Ala-2-naphthylamide [Bella 1982]; 15.1 s-1 for L-Ala-L-Ala-L-Ala [Bella 1982]; 31.3 s-1 for Gly-L-Pro-Gly-Gly [Bella 1982]; 46.2 s-1 for L-Ala-L-Pro-Gly [Bella 1982]; 52.3 s-1 for L-Ala-L-Ala-2-naphthylamide [Bella 1982]; 82.3 s-1 for Gly-L-Pro-L-Ala [Bella 1982]; 82.8 s-1 for L-Leu-L-Pro-Gly-Gly [Bella 1982]; 128 s-1 for Gly-L-Pro-2-naphthylamide [Bella 1982]; 990 s-1 for L-Phe-L-Pro-2-naphthylamide [Bella 1982]; 5.3 s-1 for hemorphin-7 (pH 8.0, 37°C, microsomes) [Cohen 2004]; 52.3 s-1 for Gly-Pro-4-nitroanilide (pH 8.0, 37°C, microsomes) [Cohen 2004]; 1770 s-1 for hemorphin-4 (pH 8.0, 37°C, microsomes) [Cohen 2004]; 1774 s-1 for hemorphin-4 (pH 8.0, 37°C, microsomes) [Cohen 2004]
Specific activity in Rattus norvegicus: 31.9 µmol/min/mg [Kikuchi 1988]; 49.4 µmol/min/mg [Hartel 1987]; 54.91 µmol/min/mg [Erickson 1983]; 0.0254 µmol/min/mg [Kyouden 1992]; 61.6 µmol/min/mg [Ikehara 1994]
Function in Rattus norvegicus: malfunction (DPP4-deficient rats are resistant to developing diabetes, while susceptible to dyslipidaemia and reduction of glomerular filtration rate by streptozotocin) [Kirino 2009b]; physiological function (DPP4 activation may be responsible for hyperglycaemia, lipid metabolism and preservation of renal function) [Kirino 2009b]; physiological function (DPPIV promotes apoptosis in neuroblastoma cells through caspase activation and decreased Akt phosphorylation, and inhibits stromal-derived factor 1-mediated in vitro cell migration and angiogenic potential. DPPIV plays a potential role in inhibiting neuroblastoma growth and progression) [Arscott 2009]
Expression in Rattus norvegicus: down-regulated (high-fat, but not high-sucrose diet causes a significant decrease in DPP IV activity in the liver as compared to the control) [Kirino 2009a]; high-fat and high-sucrose diets do not significantly affect DPP IV activity and mRNA expression in the kidney [Kirino 2009a]; up-regulated (both high-fat and high-sucrose diet-fed rats show significantly higher plasma DPP IV activity than normal diet-fed rats in the order of high-fat diet>high-sucrose diet>normal diet) [Kirino 2009a]; up-regulated (plasma DPP4 activity increases progressively with time after streptozotocin treatment in wild type rats, the kidney of wild type rats show decreased DPP4 activity with increased Dpp4 mRNA after streptozotocin treatment) [Kirino 2009b]; down-regulated (monosodium glutamate and/or food deprivation decreases the activity of DPPIV insensitive to diprotin A in the soluble and membrane-bound fraction from the hypothalamus, as well as the activity of DPPIV sensitive to diprotin A in the soluble fraction from the hypothalamus and in the membrane-bound fraction from the hippocampus) [Alponti 2011]; up-regulated (monosodium glutamate and/or food deprivation increases the activity of DPPIV insensitive to diprotin A in the membrane-bound fraction from the hippocampus) [Alponti 2011]
Localisation in Rattus norvegicus: brush border (renal brush-border membrane of Fisher 344 rats from the Japanese Charles River Inc. specifically lacks dipeptidyl peptidase IV (DPP IV) activity whereas the renal brush border membrane of Fischer 344 rats from three different sources within the United States possesses normal levels of activity) [Tiruppathi 1990]; cytoplasmic membrane [Ogata 1989, Reuter 1989, Hartel 1987, Hanski 1986, Volk 1983]; cell wall [Piazza 1989]; brush border [Yamashita 1988, Erickson 1983, Bella 1982, Ihara 2001]; lysosome (membrane-bound form, 60%, and a soluble form, 40%. The main protein portion of the enzyme having the antigenic sites is located on the inside surface of lysosomes) [Kyouden 1992]; membrane [Kyouden 1992, Ikehara 1994, Cohen 2004, Ihara 2001, Kiraly 2009, Gomez 2013]; cytoplasmic membrane (localized in the apical domain of the plasma membrane) [Ikehara 1994]; microsome [Cohen 2004, Edmondson 2008]; endoplasmic reticulum [Dobers 2000]; Golgi apparatus [Dobers 2000]; membrane (type II transmembrane glycoprotein, cell surface) [Dobers 2000]
Source tissue in Rattus norvegicus: kidney [Tiruppathi 1990, Umezawa 1984, Heins 1984, Cohen 2004, Longenecker 2006, Abe 2005, Kirino 2009a, Kirino 2009b, Gomez 2013]; liver [Ogata 1989, Reuter 1989, Hartel 1987, Kyouden 1992, Volk 1983, Ikehara 1994, Dobers 2000, Bilodeau 2006, Edmondson 2008, Kirino 2009a, Kirino 2009b]; Morris hepatoma 7777 cell [Reuter 1989, Hanski 1986]; hepatocyte [Piazza 1989, Bartles 1985]; epidermis [Kikuchi 1988, Forssmann 2008]; kidney (brush-border membrane) [Yamashita 1988]; serum (of hepatoma bearing rats) [Hanski 1986]; small intestine (maximally expressed in mid-villus cells, substantial activity in the crypt cells, primarily associated with brush border membranes in all segments, in the proximal intestine, a significant amount of the enzyme is associated with the cytosol fraction. Cytosol and brush border membrane forms are immunologically identical) [Miura 1983]; intestine (brush-border) [Erickson 1983]; intestine [Bella 1982]; lymphocyte [Dobers 2000]; jejunum (brush border membrane) [Ihara 2001]; kidney (brush border membrane) [Ihara 2001]; blood plasma [Sakashita 2006, Kim 2005, Kondo 2007a, Tsai 2006, Yoshida 2007, Eckhardt 2007, Kim 2008a, Matsuyama-Yokono 2008, Jost 2009, Tsai 2009a, Tsai 2009b, Lee 2008, Connolly 2008, Thomas 2008, Kirino 2009a, Yeh 2010, Kirino 2009b]; kidney (dipeptidyl peptidase IV is expressed in the renal microcirculation. Inhibition of this ecto-enzyme causes arterial peptide YY1-36 to more effectively enhance angiotensin II-induced renal vasoconstriction in genetically susceptible kidneys) [Jackson 2007]; eosinophil [Forssmann 2008]; fascia [Forssmann 2008]; hair follicle [Forssmann 2008]; abdominal adipose tissue [Kirino 2009a]; epididymis [Kirino 2009a]; visceral adipose tissue [Kirino 2009a]; lung [Hung 2009]; lung cancer cell line [Hung 2009]; adipose tissue [Kirino 2009b]; pancreas [Kirino 2009b]; hippocampus [Alponti 2011]; hypothalamus [Alponti 2011]; adrenal gland [Arscott 2009]; dorsal root ganglion [Arscott 2009]; DPPIV expression is greatly decreased or lost in cells derived from neuroblastoma [Arscott 2009]; sciatic nerve [Arscott 2009]; superior cervical ganglion [Arscott 2009]; cerebellar cortex (mRNA expression in ipsilateral and contralateral cortices. At day 3 post-ischemia, dipeptidyl peptidase IV, 8 and aminopeptidase N are identified in activated microglia and macrophages in the ipsilateral cortex. Seven days post artery occlusion, dipeptidyl peptidase IV immunoreactivity is found in the perikarya of surviving cortical neurons of the ipsilateral hemisphere. At the same time point, dipeptidyl peptidase IV, 8 and aminopeptidase N are targeted in astroglial cells. Total dipeptidyl peptidase IV, 8 and 9 activities remain constant in both hemispheres until day 3 post experimental ischemia, but are increased to 165% in the ipsilateral cortex at day 7) [Röhnert 2012]
Post-translational modification in Rattus norvegicus: no modification (the signal peptide of dipeptidyl peptidase IV is not cleaved off during biosynthesis but functions as the membrane-anchoring domain even in the mature form) [Ogata 1989]; side-chain modification (eight potential N-linked glycosylation sites) [Ogata 1989]; side-chain modification (glycoprotein) [Reuter 1989, Hong 1989, Kikuchi 1988, Yamashita 1988, Erickson 1983, Volk 1983, Ikehara 1994]; side-chain modification (carbohydrate structure of the high-mannose type and of the complex type. No detectable O-linked glycosylation on the enzyme in the transfected cells) [Hong 1989]; side-chain modification [Piazza 1989]; side-chain modification (contains 5.4 sugar chains per mol of enzyme. A mixture of 26 monoantennary, biantennary, triantennary and tetraantennary complex type sugar chains. The complex-type sugar chains all contain the bisecting N-acetylglucosamine residue and are incompletely galactosylated in their outer-chain moieties) [Yamashita 1988]; side-chain modification (sialoglycoprotein, sialyl residues represent termini of N-linked complex-type oligosaccharides) [Bartles 1985]; two-fold activation of precursor enzyme form occurs during transfer from the Golgi membranes to the brush border membranes [Miura 1983]; side-chain modification (contains 8% carbohydrate per weight. Fucose, galactose, glucose, mannose, sialic acid and hexosamine sugars are present. The asparagine linked oligosaccharide side chains contain approximately 19 sugar residues) [Erickson 1983]; side-chain modification (contains 12.4% carbohydrate. The carbohydrate moiety is composed of mannose, galactose, fucose, N-acetylglucosamine and neuraminic acid in a molar ratio 14:17:2:24:11. The enzyme does not contain O-linked oligosaccharide chains) [Kyouden 1992]; side-chain modification (the glycoprotein is characterized by an intramolecular heterogenous turnover of the protein backbone and carbohydrate chain. The faster turnover of the carbohydrate chain is restricted only to the outer sugar. The inner core sugar D-mannose and N-acetyl-D-glucosamine turn over at the same rate as the protein backbone) [Volk 1983]; glycoprotein (type II transmembrane glycoprotein) [Dobers 2000]; phosphoprotein (DPP IV is tyrosine-phosphorylated in an insulin-dependent manner in hepatic endosomal fractions. Possible involvement of luminal cellular tyrosine kinase in this process) [Bilodeau 2006]
Variants in Rattus norvegicus: G629X (complete loss of activity) [Ikehara 1994]; G633X (complete loss of activity) [Ikehara 1994]; S631X (complete loss of activity) [Ikehara 1994]; mutant strain harboring a mutation which leads to rapid degradation of the enzyme [Rosenblum 2003]; C299G (site-directed mutagenesis, similar to the wild-type enzyme) [Dobers 2000]; C326G (site-directed mutagenesis, total inhibition of surface expression, catalytically inactive, half-life of the mutant enzyme is reduced by over 90%) [Dobers 2000]; C337S (site-directed mutagenesis, weak expression, reduced activity, half-life of the mutant enzyme is reduced by over 90%) [Dobers 2000]; C383G (site-directed mutagenesis, similar to the wild-type enzyme) [Dobers 2000]; C395S (site-directed mutagenesis, similar to the wild-type enzyme) [Dobers 2000]; C445S (site-directed mutagenesis, total inhibition of surface expression, catalytically inactive, half-life of the mutant enzyme is reduced by over 90%) [Dobers 2000]; C448S (site-directed mutagenesis, total inhibition of surface expression, catalytically inactive, half-life of the mutant enzyme is reduced by over 90%) [Dobers 2000]; C455G (site-directed mutagenesis, weak expression, reduced activity, half-life of the mutant enzyme is reduced by over 90%) [Dobers 2000]; C473S (site-directed mutagenesis, weak expression, reduced activity, half-life of the mutant enzyme is reduced by over 90%) [Dobers 2000]; C552S (site-directed mutagenesis, weak expression, reduced activity, half-life of the mutant enzyme is reduced by over 90%) [Dobers 2000]; C650G (site-directed mutagenesis, similar to the wild-type enzyme) [Dobers 2000]; C763S (site-directed mutagenesis, similar to the wild-type enzyme) [Dobers 2000]
Subunits in Rattus norvegicus: x * 105000, enzyme form sDPP, SDS-PAGE [Ogata 1989]; x * 109000, enzyme form mDPP, SDS-PAGE [Ogata 1989]; x * 88107, calculation from nucleotide sequence [Ogata 1989, Ikehara 1994]; dimer (2 * 90000, SDS-PAGE) [Kikuchi 1988]; dimer (2 * 105000, SDS-PAGE) [Hartel 1987]; dimer (2 * 98000, SDS-PAGE) [Erickson 1983]; dimer (2 * 110000, SDS-PAGE) [Kyouden 1992]; dimer (2 * 110000, wild-type enzyme) [Dobers 2000]; domain structure involving cysteine residues and disulfide bridges, structure-function relationship, overview, cysteine residues 326, 337,445, 448, 455, 473, and 552 are essential for the correct folding and intracellular trafficking of the enzyme, structure of wild-type compared to the mutant enzymes [Dobers 2000]
Molecular weight in Rattus norvegicus: 88107 Da (x * 88107, calculation from nucleotide sequence) [Ogata 1989, Ikehara 1994]; 105000 Da (x * 105000, enzyme form sDPP, SDS-PAGE) [Ogata 1989]; 109000 Da (x * 109000, enzyme form mDPP, SDS-PAGE) [Ogata 1989]; 160000-180000 Da (gel filtration) [Ogata 1989]; 90000 Da (2 * 90000, SDS-PAGE) [Kikuchi 1988]; 190000 Da (gel filtration) [Kikuchi 1988]; 105000 Da (2 * 105000, SDS-PAGE) [Hartel 1987]; 98000 Da (2 * 98000, SDS-PAGE) [Erickson 1983]; 230000 Da (gel filtration) [Erickson 1983]; 110000 Da (2 * 110000, SDS-PAGE) [Kyouden 1992]; 240000 Da (gel filtration) [Kyouden 1992]; 110000 Da (2 * 110000, wild-type enzyme) [Dobers 2000]; 210000 Da (wild-type enzyme) [Dobers 2000]; 260000 Da (gel filtration) [Gomez 2013]
pH optimum in Rattus norvegicus: 7.5 (hydrolysis of Gly-Pro-4-nitroanilide, substance P or beta-casomorphin) [Kikuchi 1988]; 8.2-8.6 (,hydrolysis of Gly-Pro-2-naphthylamide) [Bella 1982]; 8.6 [Kyouden 1992]; 8 (assay at) [Cohen 2004]; 7.4 (assay at) [Dobers 2000]
pH range in Rattus norvegicus: 6.5-9.5 (pH 6.5: about 60% of maximal activity, pH 9.5: about 45% of maximal activity) [Bella 1982]
Temperature optimum in Rattus norvegicus: 37 °C (assay at) [Cohen 2004]
pH stability in Rattus norvegicus: 6-9.5 (at 37°C stable for 2 h, at 4°C stable for 3 days) [Kikuchi 1988]; 6 (rapid inactivation below) [Bella 1982]; 11 (stable up to) [Bella 1982]; 5 (unstable below) [Ikehara 1994]
Thermal stability in Rattus norvegicus: 100 °C (10 min, complete inactivation) [Piazza 1989]; 37 °C (pH 6.0-9.5, stable for 2 h) [Kikuchi 1988]; 45 °C (10 min, stable) [Kikuchi 1988]; 60 °C (10 min, 46% loss of activity) [Kikuchi 1988]; 70 °C (10 min, complete loss of activity) [Kikuchi 1988]; 40 °C (stable up to) [Bella 1982]; 45 °C (pH 7.5, 30 min, stable) [Ikehara 1994]
Stability in Rattus norvegicus: complete loss of activity when frozen in imidazole buffer [Bella 1982]
Storage in Rattus norvegicus: -20°C, 10 mM ammonium acetate, pH 7.0, stable for months [Erickson 1983]; -20°C, 50 mM ammonium acetate buffer, pH 7, stable for several months [Bella 1982]
Crystal structure in Rattus norvegicus: vapor diffusion method, 2.8 A resolution [Longenecker 2006]
Cloning in Rattus norvegicus: expression in Chinese hamster ovary cells [Hong 1989]; expression of wild-type and mutants in CHO cells [Dobers 2000]; expressed in Escherichia coli [Hung 2009]
Purification in Rattus norvegicus: two enzyme forms: a plasma membrane form, mDPP, and a soluble form, sDPP [Ogata 1989]; membrane bound form and soluble form [Ikehara 1994]; partial, preparation of microsomal fraction [Cohen 2004]; amylose column chromatography [Hung 2009]

References:
[Tiruppathi 1990] Tiruppathi, C.; Miyamoto, Y.; Ganapathy, V.; Roesel, R.A.; Whitford, G.M.; Leibach, F.H. Hydrolysis and transport of proline-containing peptides in renal brush-border membrane vesicles from dipeptidyl peptidase IV-positive and dipeptidyl peptidase IV-negative rat strains (1990), J. Biol. Chem., 265, 1476-1483.
[Ogata 1989] Ogata, S.; Misumi, Y.; Ikehara, Y. Primary structure of rat liver dipeptidyl peptidase IV deduced from its cDNA and identification of the NH2-terminal signal sequence as the membrane-anchoring domain (1989), J. Biol. Chem., 264, 3596-3601.
[Reuter 1989] Reuter, W.; Hartel, S.; Hanski, C.; Huhle, T.; Zimmer, T.; Gossrau, R. Biochemical properties of dipeptidyl peptidase IV in liver and hepatoma plasma membranes (1989), Adv. Enzyme Regul., 28, 253-269.
[Hong 1989] Hong, W.; Piazza, G.A.; Hixson, D.C.; Doyle, D. Expression of enzymatically active rat dipeptidyl peptidase IV in Chinese hamster ovary cells after transfection (1989), Biochemistry, 28, 8474-8479.
[Piazza 1989] Piazza, G.A.; Callanan, H.M.; Mowery, J.; Hixson, D.C. Evidence for a role of dipeptidyl peptidase IV in fibronectin-mediated interactions of hepatocytes with extracellular matrix (1989), Biochem. J., 262, 327-334.
[Kikuchi 1988] Kikuchi, M.; Fukuyama, K.; Epstein, W.L. Soluble dipeptidyl peptidase IV from terminal differentiated rat epidermal cells: purification and its activity on synthetic and natural peptides (1988), Arch. Biochem. Biophys., 266, 369-376.
[Yamashita 1988] Yamashita, K.; Tachibana, Y.; Matsuda, Y.; Katunuma, N.; Kochibe, N.; Kobata, A. Comparative studies of the sugar chains of aminopeptidase N and dipeptidylpeptidase IV purified from rat kidney brush-border membrane (1988), Biochemistry, 27, 5565-5573.
[Hartel 1987] Hartel, S.; Hanski, C.; Kreisel, W.; Hoffmann, C.; Mauck, J.; Reutter, W. Rapid purification of dipeptidyl peptidase IV from rat liver plasma membrane (1987), Biochim. Biophys. Acta, 924, 543-547.
[Hanski 1986] Hanski, C.; Zimmer, T.; Gossrau, R.; Reutter, W. Increased activity of dipeptidyl peptidase IV in serum of hepatoma-bearing rats coincides with the loss of the enzyme from the hepatoma plasma membrane (1986), Experientia, 42, 826-828.
[Bartles 1985] Bartles, J.R.; Braiterman, L.T.; Hubbard, A.L. Biochemical characterization of domain-specific glycoproteins of the rat hepatocyte plasma membrane (1985), J. Biol. Chem., 260, 12792-12802.
[Umezawa 1984] Umezawa, H.; Aoyagi, T.; Ogawa, K.; Naganawa, H.; Hamada, M.; Takeuchi, T. Diprotins A and B, inhibitors of dipeptidyl aminopeptidase IV, produced by bacteria (1984), J. Antibiot., 37, 422-425.
[Heins 1984] Heins, J.; Neubert, K.; Barth, A.; Canizaro, P.C.; Behal, F.J. Kinetic investigation of the hydrolysis of aminoacyl p-nitroanilides by dipeptidyl peptidase IV from human and pig kidney (1984), Biochim. Biophys. Acta, 785, 30-35.
[Miura 1983] Miura, S.; Song, I.S.; Morita, A.; Erickson, R.H.; Kim, Y.S. Distribution and biosynthesis of aminopeptidase N and dipeptidyl aminopeptidase IV in rat small intestine (1983), Biochim. Biophys. Acta, 761, 66-75.
[Erickson 1983] Erickson, R.H.; Bella, A.M.; Brophy, E.J.; Kobata, A.; Kim, Y.S. Purification and molecular characterization of rat intestinal brush border membrane dipeptidyl aminopeptidase IV (1983), Biochim. Biophys. Acta, 756, 258-265.
[Bella 1982] Bella, A.M.; Erickson, R.H.; Kim, Y.S. Rat intestinal brush border membrane dipeptidyl-aminopeptidase IV: kinetic properties and substrate specificities of the purified enzyme (1982), Arch. Biochem. Biophys., 218, 156-162.
[Kyouden 1992] Kyouden, T.; Himeno, M.; Ishikawa, T.; Ohsumi, Y.; Kato, K. Purification and characterization of dipeptidyl peptidase IV in rat liver lysosomal membranes (1992), J. Biochem., 111, 770-777.
[Volk 1983] Volk, B.A.; Kreisel, W.; K๖ttgen, E.; Gerok, W.; Reutter, W. Heterogeneous turnover of terminal and core sugars within the carbohydrate chain of dipeptidylaminopeptidase IV isolated from rat liver plasma membrane (1983), FEBS Lett., 163, 150-152.
[Ikehara 1994] Ikehara, Y.; Ogata, S.; Misumi, Y. Dipeptidyl-peptidase IV from rat liver (1994), Methods Enzymol., 244, 215-227.
[Cohen 2004] Cohen, M.; Fruitier-Arnaudin, I.; Piot, J.M. Hemorphins: substrates and/or inhibitors of dipeptidyl peptidase IV. Hemorphins N-terminus sequence influence on the interaction between hemorphins and DPPIV (2004), Biochimie, 86, 31-37.
[Rosenblum 2003] Rosenblum, J.S.; Kozarich, J.W. Prolyl peptidases: a serine protease subfamily with high potential for drug discovery (2003), Curr. Opin. Chem. Biol., 7, 496-504.
[Dobers 2000] Dobers, J.; Grams, S.; Reutter, W.; Fan, H. Roles of cysteines in rat dipeptidyl peptidase IV/CD26 in processing and proteolytic activity (2000), Eur. J. Biochem., 267, 5093-5100.
[Ihara 2001] Ihara, T.; Tsujikawa, T.; Fujiyama, Y.; Ueyama, H.; Bamba, T.; Ohkubo, I. Enhancement of brush border peptidase activity in rat jejunum during starvation (2001), Int. Congr. Ser., 1218, 389-393.
[Longenecker 2006] Longenecker, K.L.; Stewart, K.D.; Madar, D.J.; Jakob, C.G.; Fry, E.H.; Wilk, S.; Lin, C.W.; Ballaron, S.J.; Stashko, M.A.; Lubben, T.H.; Yong, H.; Pireh, D.; Pei, Z.; Basha, F.; Wiedeman, P.E.; von Geldern, T.W.; Trevillyan, J.M.; Stoll, V.S. Crystal structures of DPP-IV (CD26) from rat kidney exhibit flexible accommodation of peptidase-selective inhibitors (2006), Biochemistry, 45, 7474-7482.
[Abe 2005] Abe, M.; Akiyama, T.; Umezawa, Y.; Yamamoto, K.; Nagai, M.; Yamazaki, H.; Ichikawa, Y.; Muraoka, Y. Synthesis and biological activity of sulphostin analogues, novel dipeptidyl peptidase IV inhibitors (2005), Bioorg. Med. Chem., 13, 785-797.
[Sakashita 2006] Sakashita, H.; Akahoshi, F.; Kitajima, H.; Tsutsumiuchi, R.; Hayashi, Y. [(S)-gamma-(Arylamino)prolyl]thiazolidine compounds as a novel series of potent and stable DPP-IV inhibitors (2006), Bioorg. Med. Chem., 14, 3662-3671.
[Kim 2005] Kim, K.R.; Rhee, S.D.; Kim, H.Y.; Jung, W.H.; Yang, S.D.; Kim, S.S.; Ahn, J.H.; Cheon, H.G. KR-62436, 6-{2-[2-(5-cyano-4,5-dihydropyrazol-1-yl)-2-oxoethylamino]ethylamino}nicotinonitrile, is a novel dipeptidyl peptidase-IV (DPP-IV) inhibitor with anti-hyperglycemic activity (2005), Eur. J. Pharmacol., 518, 63-70.
[Bilodeau 2006] Bilodeau, N.; Fiset, A.; Poirier, G.G.; Fortier, S.; Gingras, M.C.; Lavoie, J.N.; Faure, R.L. Insulin-dependent phosphorylation of DPP IV in liver. Evidence for a role of compartmentalized c-Src (2006), FEBS J., 273, 992-1003.
[Kondo 2007a] Kondo, T.; Nekado, T.; Sugimoto, I.; Ochi, K.; Takai, S.; Kinoshita, A.; Tajima, Y.; Yamamoto, S.; Kawabata, K.; Nakai, H.; Toda, M. Design and synthesis of new potent dipeptidyl peptidase IV inhibitors with enhanced ex vivo duration (2007), Bioorg. Med. Chem., 15, 2631-2650.
[Tsai 2006] Tsai, T.Y.; Coumar, M.S.; Hsu, T.; Hsieh, H.P.; Chien, C.H.; Chen, C.T.; Chang, C.N.; Lo, Y.K.; Wu, S.H.; Huang, C.Y.; Huang, Y.W.; Wang, M.H.; Wu, H.Y.; Lee, H.J.; Chen, X.; Chao, Y.S.; Jiaang, W.T. Substituted pyrrolidine-2,4-dicarboxylic acid amides as potent dipeptidyl peptidase IV inhibitors (2006), Bioorg. Med. Chem. Lett., 16, 3268-3272.
[Yoshida 2007] Yoshida, T.; Sakashita, H.; Akahoshi, F.; Hayashi, Y. [(S)-gamma-(4-Aryl-1-piperazinyl)-l-prolyl]thiazolidines as a novel series of highly potent and long-lasting DPP-IV inhibitors (2007), Bioorg. Med. Chem. Lett., 17, 2618-2621.
[Edmondson 2008] Edmondson, S.D.; Wei, L.; Xu, J.; Shang, J.; Xu, S.; Pang, J.; Chaudhary, A.; Dean, D.C.; He, H.; Leiting, B.; Lyons, K.A.; Patel, R.A.; Patel, S.B.; Scapin, G.; Wu, J.K.; Beconi, M.G.; Thornberry, N.A.; Weber, A.E. Fluoroolefins as amide bond mimics in dipeptidyl peptidase IV inhibitors (2008), Bioorg. Med. Chem. Lett., 18, 2409-2413.
[Eckhardt 2007] Eckhardt, M.; Langkopf, E.; Mark, M.; Tadayyon, M.; Thomas, L.; Nar, H.; Pfrengle, W.; Guth, B.; Lotz, R.; Sieger, P.; Fuchs, H.; Himmelsbach, F. 8-(3-(R)-aminopiperidin-1-yl)-7-but-2-ynyl-3-methyl-1-(4-methyl-quinazolin-2-ylmethyl)-3,7-dihydropurine-2,6-dione (BI 1356), a highly potent, selective, long-acting, and orally bioavailable DPP-4 inhibitor for the treatment of type 2 diabetes (2007), J. Med. Chem., 50, 6450-6453.
[Kim 2008a] Kim, D.; Kowalchick, J.E.; Brockunier, L.L.; Parmee, E.R.; Eiermann, G.J.; Fisher, M.H.; He, H.; Leiting, B.; Lyons, K.; Scapin, G.; Patel, S.B.; Petrov, A.; Pryor, K.D.; Roy, R.S.; Wu, J.K.; Zhang, X.; Wyvratt, M.J.; Zhang, B.B.; Zhu, L.; Thornberry, N.A.; Weber, A.E. Discovery of potent and selective dipeptidyl peptidase IV inhibitors derived from beta-aminoamides bearing subsituted triazolopiperazines (2008), J. Med. Chem., 51, 589-602.
[Jackson 2007] Jackson, E.K.; Zhang, M.; Liu, W.; Mi, Z. Inhibition of renal dipeptidyl peptidase IV enhances peptide YY1-36-induced potentiation of angiotensin II-mediated renal vasoconstriction in spontaneously hypertensive rats (2007), J. Pharmacol. Exp. Ther., 323, 431-437.
[Matsuyama-Yokono 2008] Matsuyama-Yokono, A.; Tahara, A.; Nakano, R.; Someya, Y.; Nagase, I.; Hayakawa, M.; Shibasaki, M. ASP8497 is a novel selective and competitive dipeptidyl peptidase-IV inhibitor with antihyperglycemic activity (2008), Biochem. Pharmacol., 76, 98-107.
[Jost 2009] Jost, M.M.; Lamerz, J.; Tammen, H.; Menzel, C.; De Meester, I.; Lambeir, A.M.; Augustyns, K.; Scharpe, S.; Zucht, H.D.; Rose, H.; Juergens, M.; Schulz-Knappe, P.; Budde, P. In vivo profiling of DPP4 inhibitors reveals alterations in collagen metabolism and accumulation of an amyloid peptide in rat plasma (2009), Biochem. Pharmacol., 77, 228-237.
[Tsai 2009a] Tsai, T.Y.; Hsu, T.; Chen, C.T.; Cheng, J.H.; Chiou, M.C.; Huang, C.H.; Tseng, Y.J.; Yeh, T.K.; Huang, C.Y.; Yeh, K.C.; Huang, Y.W.; Wu, S.H.; Wang, M.H.; Chen, X.; Chao, Y.S.; Jiaang, W.T. Rational design and synthesis of potent and long-lasting glutamic acid-based dipeptidyl peptidase IV inhibitors (2009), Bioorg. Med. Chem. Lett., 19, 1908-1912.
[Tsai 2009b] Tsai, T.Y.; Hsu, T.; Chen, C.T.; Cheng, J.H.; Yeh, T.K.; Chen, X.; Huang, C.Y.; Chang, C.N.; Yeh, K.C.; Hsieh, S.H.; Chien, C.H.; Chang, Y.W.; Huang, C.H.; Huang, Y.W.; Huang, C.L.; Wu, S.H.; Wang, M.H.; Lu, C.T.; Chao, Y.S.; Jiaang, W.T. Novel trans-2-aryl-cyclopropylamine analogues as potent and selective dipeptidyl peptidase IV inhibitors (2009), Bioorg. Med. Chem., 17, 2388-2399.
[Lee 2008] Lee, B.; Shi, L.; Kassel, D.B.; Asakawa, T.; Takeuchi, K.; Christopher, R.J. Pharmacokinetic, pharmacodynamic, and efficacy profiles of alogliptin, a novel inhibitor of dipeptidyl peptidase-4, in rats, dogs, and monkeys (2008), Eur. J. Pharmacol., 589, 306-314.
[Forssmann 2008] Forssmann, U.; Stoetzer, C.; Stephan, M.; Kruschinski, C.; Skripuletz, T.; Schade, J.; Schmiedl, A.; Pabst, R.; Wagner, L.; Hoffmann, T.; Kehlen, A.; Escher, S.E.; Forssmann, W.G.; Elsner, J.; von Hoersten, S. Inhibition of CD26/dipeptidyl peptidase IV enhances CCL11/eotaxin-mediated recruitment of eosinophils in vivo (2008), J. Immunol., 181, 1120-1127.
[Connolly 2008] Connolly, B.A.; Sanford, D.G.; Chiluwal, A.K.; Healey, S.E.; Peters, D.E.; Dimare, M.T.; Wu, W.; Liu, Y.; Maw, H.; Zhou, Y.; Li, Y.; Jin, Z.; Sudmeier, J.L.; Lai, J.H.; Bachovchin, W.W. Dipeptide boronic acid inhibitors of dipeptidyl peptidase IV: determinants of potency and in vivo efficacy and safety (2008), J. Med. Chem., 51, 6005-6013.
[Thomas 2008] Thomas, L.; Eckhardt, M.; Langkopf, E.; Tadayyon, M.; Himmelsbach, F.; Mark, M. (R)-8-(3-amino-piperidin-1-yl)-7-but-2-ynyl-3-methyl-1-(4-methyl-quinazolin-2-ylmethyl)-3,7-dihydro-purine-2,6-dione (BI 1356), a novel xanthine-based dipeptidyl peptidase 4 inhibitor, has a superior potency and longer duration of action compared with oth (2008), J. Pharmacol. Exp. Ther., 325, 175-182.
[Kirino 2009a] Kirino, Y.; Kamimoto, T.; Sato, Y.; Kawazoe, K.; Minakuchi, K.; Nakahori, Y. Increased plasma dipeptidyl peptidase IV (DPP IV) activity and decreased DPP IV activity of visceral but not subcutaneous adipose tissue in impaired glucose tolerance rats induced by high-fat or high-sucrose diet (2009), Biol. Pharm. Bull., 32, 463-467.
[Yeh 2010] Yeh, T.K.; Tsai, T.Y.; Hsu, T.; Cheng, J.H.; Chen, X.; Song, J.S.; Shy, H.S.; Chiou, M.C.; Chien, C.H.; Tseng, Y.J.; Huang, C.Y.; Yeh, K.C.; Huang, Y.L.; Huang, C.H.; Huang, Y.W.; Wang, M.H.; Tang, H.K.; Chao, Y.S.; Chen, C.T.; Jiaang, W.T. (2S,4S)-1-[2-(1,1-dimethyl-3-oxo-3-pyrrolidin-1-yl-propylamino)acetyl]-4-fluoro-pyrrolidine-2-carbonitrile: a potent, selective, and orally bioavailable dipeptide-derived inhibitor of dipeptidyl peptidase IV (2010), Bioorg. Med. Chem. Lett., 20, 3596-3600.
[Luft 2010] Luft, V.C.; Schmidt, M.I.; Pankow, J.S.; Hoogeveen, R.C.; Couper, D.; Heiss, G.; Duncan, B.B.; Duncan, B.B. Dipeptidyl peptidase IV and incident diabetes: the Atherosclerosis Risk in Communities (ARIC) study (2010), Diabetes Care, 33, 1109-1111.
[Kiraly 2009] Kiraly, K.; Szalay, B.; Szalai, J.; Barna, I.; Gyires, K.; Verbeken, M.; Ronai, A.Z. Intrathecally injected Ile-Pro-Ile, an inhibitor of membrane ectoenzyme dipeptidyl peptidase IV, is antihyperalgesic in rats by switching the enzyme from hydrolase to synthase functional mode to generate endomorphin 2 (2009), Eur. J. Pharmacol., 620, 21-26.
[Hung 2009] Hung, T.T.; Wu, J.Y.; Liu, J.F.; Cheng, H.C. Epitope analysis of the rat dipeptidyl peptidase IV monoclonal antibody 6A3 that blocks pericellular fibronectin-mediated cancer cell adhesion (2009), FEBS J., 276, 6548-6559.
[Kirino 2009b] Kirino, Y.; Sato, Y.; Kamimoto, T.; Kawazoe, K.; Minakuchi, K.; Nakahori, Y. Interrelationship of dipeptidyl peptidase IV (DPP4) with the development of diabetes, dyslipidaemia and nephropathy: A streptozotocin-induced model using wild-type and DPP4-deficient rats (2009), J. Endocrinol., 200, 53-61.
[Alponti 2011] Alponti, R.F.; Frezzatti, R.; Barone, J.M.; Alegre, V.D.; Silveira, P.F. Dipeptidyl peptidase IV in the hypothalamus and hippocampus of monosodium glutamate obese and food-deprived rats (2011), Metab. Clin. Exp., 60, 234-242.
[Arscott 2009] Arscott, W.; LaBauve, A.; May, V.; Wesley, U. Suppression of neuroblastoma growth by dipeptidyl peptidase IV: Relevance of chemokine regulation and caspase activation (2009), Oncogene, 28, 479-491.
[Gomez 2013] Gomez, H.; Chappe, M.; Valiente, P.A.; Pons, T.; Chavez, M.d.e..L.; Charli, J.L.; Pascual, I. Effect of zinc and calcium ions on the rat kidney membrane-bound form of dipeptidyl peptidase IV (2013), J. Biosci., 38, 461-469.
[Röhnert 2012] Röhnert, P.; Schmidt, W.; Emmerlich, P.; Goihl, A.; Wrenger, S.; Bank, U.; Nordhoff, K.; Täger, M.; Ansorge, S.; Reinhold, D.; Striggow, F. Dipeptidyl peptidase IV, aminopeptidase N and DPIV/APN-like proteases in cerebral ischemia (2012), J. Neuroinflammation, 9, 44.